A tailoring enzyme of natural product biosynthesis.

Organism: Pseudomonas syringae pv. syringae
Cluster: 3-methylarginine (MIBiG BGC0000884)
Cofactors: SAM
Methylates C-3 of 5-guanidino-2-oxopentanoate; the product is transaminated by MrsB to the antibiotic 3-methyl-L-arginine.

Reaction 1: methylation. C-methylation of C-3 of 5-guanidino-2-oxopentanoate to give (3R)-5-guanidino-3-methyl-2-oxopentanoate
  N=C(N)NCCCC(=O)C(=O)O => C[C@H](CCNC(=N)N)C(=O)C(=O)O (2-ketoarginine; the product is transaminated by MrsB to 3-methyl-L-arginine) [intermediate]
  reaction SMARTS: [#7:1]-[#6:2](=[#7:3])-[#7:4]-[#6:5]-[#6:6]-[#6:7]-[#6:8](=[#8:9])-[#6:10](=[#8:11])-[#8:12]>>[#6]-[#6@H:7](-[#6:6]-[#6:5]-[#7:4]-[#6:2](=[#7:3])-[#7:1])-[#6:8](=[#8:9])-[#6:10](=[#8:11])-[#8:12]
  Rhea 32663, EC 2.1.1.243
  evidence: In vitro assay, Knock-out studies; doi:10.1128/AEM.00666-09

References: doi:10.1128/AEM.00666-09, doi:10.1002/cbic.202400258

The enzyme is MrsA, SAM-dependent C-methyltransferase (MITE MITE0000553; uniprot D5FKJ3, genpept ACY54549.1).